# ZntR regulon

Organism: Shewanella frigidimarina NCIMB 400
Source: RegPrecise 3
Regulator type: Transcription factor
Regulation mode: activator
Size: 2 genes in 1 operons
Method: comparative genomics reconstruction; positions are relative to the first gene's start codon

Regulated operons:
- zntR-PF03773. Site: ACCTTGGATTAAACTCCAAGGT at -64 (score 7.2). Genes: zntR (Sfri_0494): Zinc resistance transcriptional regulator, MerR family; PF03773 (Sfri_0495): Putative permease of unknown function DUF318.

Biological process: Zinc resistance; Cadmium resistance
Effector: Zinc ion, (Zn2+); Cadmium, ion (Cd2+)
Regulator family: MerR
Regulator locus tag: Sfri_0494
Regulog: ZntR - Shewanellaceae
